Ortholog: 2-acylglycerol O-acyltransferase 2
KEGG ortholog K14457
Symbol: MOGAT2, MGAT2
EC: 2.3.1.22

Reactions catalysed
Acyl-CoA + 1-Acylglycerol <=> CoA + 1,2-Diacyl-sn-glycerol (R03755)
2,3-Dehydroacyl-CoA + 1-Acylglycerol <=> CoA + 1,2-Diacyl-sn-glycerol (R03756)

Pathways
Glycerolipid metabolism (map00561)
Metabolic pathways (map01100)
Fat digestion and absorption (map04975)

Functional classification
Enzymes > 2. Transferases > 2.3  Acyltransferases > 2.3.1  Transferring groups other than aminoacyl groups > 2.3.1.22  2-acylglycerol O-acyltransferase

Genes in model organisms
Homo sapiens (human): MOGAT2
Mus musculus (house mouse): Mogat2
Drosophila melanogaster (fruit fly): CG1941, Dgat2, CG1946
Caenorhabditis elegans (nematode): dgtr-1
Saccharomyces cerevisiae (budding yeast): DGA1
Rattus norvegicus (rat): Mogat2, Mogat3
Danio rerio (zebrafish): mogat3a, mogat2
Schizosaccharomyces pombe (fission yeast): dga1

Cross-references
GO: 0003846

References
Yen CL and Farese RV Jr. MGAT2, a monoacylglycerol acyltransferase expressed in the small intestine. J Biol Chem 278:18532-7 (2003) doi:10.1074/jbc.M301633200
Shi Y and Cheng D. Beyond triglyceride synthesis: the dynamic functional roles of MGAT and DGAT enzymes in energy metabolism. Am J Physiol Endocrinol Metab 297:E10-8 (2009) doi:10.1152/ajpendo.90949.2008
